A KEGG ortholog group

## Functional classification
KEGG Orthology (KO) > Brite Hierarchies > Protein families: signaling and cellular processes > Transporters
Transporters > Other transporters > Pores ion channels

The ortholog described above: pesticin/yersiniabactin receptor
KEGG ortholog K15721
Symbol: fyuA

## Cross-references
TC: 1.B.14.7.2

## References
Rakin A et al. The pesticin receptor of Yersinia enterocolitica: a novel virulence factor with dual function. Mol Microbiol 13:253-63 (1994) PMID:7984105
Brem D et al. Functional analysis of yersiniabactin transport genes of Yersinia enterocolitica. Microbiology 147:1115-27 (2001) doi:10.1099/00221287-147-5-1115
